Alanine Degradation

Source: MetaCrop pathway diagram (crop plants)

Processes:
1. L-alanine [mitochondrion] + 2-oxoglutarate [mitochondrion] <=> L-glutamate [mitochondrion] + pyruvate [mitochondrion]
   catalysed by: alanine transaminase (EC 2.6.1.2) [mitochondrion]
2. L-alanine [peroxisome] + glyoxylate [peroxisome] <=> L-glycine [peroxisome] + pyruvate [peroxisome]
   catalysed by: alanine--glyoxylate transaminase (EC 2.6.1.44) [peroxisome]
